Candidate Drosophila melanogaster genes, from OCR of the figure and alias matching: hp, srp, lz, ush

Caption: Model of the combinatorial control of crystal cell lineage commitment. (A) Activation of the crystal cell program. Srp acts with the Notch–Serrate signaling pathway to up-regulate lz gene expression. Lz and SrpNC then interact to promote crystal cell lineage commitment and down-regulate the repressor, Ush. (B) Repression of crystal cell lineage commitment. Srp activates ush gene expression. Ush then binds SrpNC, converting it from an activator to a repressor of crystal cell production. HP, hemocyte precursors; CC, crystal cells.
Paper: Combinatorial interactions of Serpent, Lozenge, and U-shaped regulate crystal cell lineage commitment during Drosophila hematopoiesis. Nancy Fossett, et al. Proc Natl Acad Sci U S A. 2003 Sep 30;100(20):11451-11456. PMC208778, F6
Pathway figure: Model of the combinatorial control of crystal cell lineage commitment
